mafk (ZFIN:ZDB-GENE-040624-9)
GO-CAM causal activity model. Organism: Danio rerio.

Annotated activities:
- mafk has DNA binding [PMID 15207702]
- mafk acts causally upstream of or within DNA-templated transcription [PMID 15207702]
- mafk acts causally upstream of or within positive regulation of DNA-templated transcription [PMID 15207702]
- mafk acts causally upstream of or within regulation of DNA-templated transcription [PMID 24652768]
- mafk has protein heterodimerization activity [PMID 15207702]
- mafk has transcription cis-regulatory region binding [PMID 24652768]
Other statements:
- mafk (contributes to DNA binding) [PMID 15207702]
- mafk (contributes to DNA-binding transcription factor activity) [PMID 15207702]
- mafk (part of transcription regulator complex) [PMID 15207702]